# Alpha-N-acetyl-neuraminyl-2,3-beta-galactosyl-1,3-N-acetyl-galactosaminide alpha-2,6-sialyltransferase (gene ST6GALNAC4, UniProt Q9H4F1, HMDBP09352, locus 9q34); also called NeuAc-alpha-2,3-Gal-beta-1,3-GalNAc-alpha-2,6-sialyltransferase, ST6GalNAc IV, Sialyltransferase 3C, Sialyltransferase 7D, ST6GalNAcIV, SIAT3-C, SIAT7-D

Organism: Homo sapiens
Type: enzyme
EC: 2.4.3.7
Specific function: Involved in the biosynthesis of ganglioside GD1A from GM1B. Transfers CMP-NeuAc with an alpha-2,6-linkage to GalNAc residue on NeuAc-alpha-2,3-Gal-beta-1,3-GalNAc of glycoproteins and glycolipids. Prefers glycoproteins to glycolipids (By similarity).
Domains: Glyco_transf_29 (PF00777)

## Reactions
Cytidine 5'-monophosphate-N-acetylneuraminic acid + N-acetyl-alpha-neuraminyl-(2->3)-beta-D-galactosyl-(1->3)-N-acetyl-D-galactosaminyl-R = Cytidine monophosphate + N-acetyl-alpha-neuraminyl-(2->3)-beta-D-galactosyl-(1->3)-(N-acetyl-alpha-neuraminyl-(2->6))-N-acetyl-D-galactosaminyl-R (experimental data)
CMP-N-acetylneuraminate + GM1b = CMP+GD1a (experimental data; R05959)

## Pathways
Glycosphingolipid biosynthesis - ganglio series (map00604); protein glycosylation

## Associated metabolites
Cytidine monophosphate; Cytidine 5'-monophosphate-N-acetylneuraminic acid

## Gene Ontology
Biological process: glycolipid metabolic process; O-glycan processing; post-translational protein modification
Cellular component: nucleus; integral to Golgi membrane; Golgi membrane
Component: membrane; cell; integral to golgi membrane; intrinsic to golgi membrane; intrinsic to membrane; intrinsic to organelle membrane
Function: sialyltransferase activity; transferase activity, transferring glycosyl groups; transferase activity; catalytic activity
Molecular function: sialyltransferase activity; (alpha-N-acetylneuraminyl-2,3-beta-galactosyl-1,3)-N-acetyl-galactosaminide 6-alpha-sialyltransferase activity
Process: protein amino acid glycosylation; macromolecule metabolism; biopolymer metabolism; biopolymer modification; protein modification; physiological process; metabolism